Regulated operon: yweA
Organism: Bacillus subtilis 168
Source: DBTBS 4.1

Genes
Genes Synonyms Direction Genome position Function COG ID
yweA ipa-74d - 3882191..3882655

 

Operon evidence: Northern blotting (0.6 kb transcript)
Reference: Belitsky BR & Sonenshein AL (1999), Yoshida K, et al. (2003)

Promoters

No Data

Terminator

Terminator sequence Absolute position Position from stop codon Free energy [kcal/mol] Downstream of
AGTCAGAGACTGAGATGTTTTCAGTCTCTTTTTTTGTGGATTC
     >>>>>>>>>>   <<<<<<<<<<
3882150..3882172
19..41
-14.7
yweA
